monolignol biosynthesis (part 1 of 3)

Organisms with evidence: Zea mays, Populus trichocarpa, Arabidopsis thaliana, Nicotiana tabacum
Source: PlantCyc 17.0

Identifier: PWY-361
Pathway class: Lignin Biosynthesis; Secondary Cell Wall
Linked pathways: coniferyl alcohol -> matairesinol biosynthesis -> coniferin metabolism; (E)-4-coumaroyl-CoA -> resveratrol biosynthesis
Expected taxonomic range: Spermatophyta
References: PMID 18173847, 18024569, 14503002, 11960740

Summary:
Lignin is a three dimensional polymer of phenylpropanoid alcohols (monolignols). Lignin is always associated with cell wall cellulose and hemicellulose, and provides mechanical rigidity to plant-supporting and plant-conducting tissues. There are three monolignols, p-coumaryl alcohol, coniferyl alcohol, and sinapyl alcohol. The relative amounts of these monolignols found in lignin show plant specificity. Gymnosperm lignins contain mainly coniferyl alcohol, angiosperm lignins contain both coniferyl alcohol and sinapyl alcohol, whereas all three types of monolignols are found within lignins of grasses. The transport of monolignols to the cell wall and their lignification to lignin is poorly understood. These events possibly involve glucosylation. Lignification is possibly catalyzed by peroxidase. In the past decade, the lignin biosynthesis pathway has been redrawn several times based on new genetic and biochemical evidences. The pathway depicted here only illustrates the major routes to lignin monomers.

Reaction steps (part 1 of 3):
1. 4-coumarate + coenzyme A + ATP => (E)-4-coumaroyl-CoA + AMP + pyrophosphate (EC 6.2.1.12; 4-COUMARATE--COA-LIGASE-RXN)
   enzyme: 4-coumarate coenzyme A ligase [Lithospermum erythrorhizon], encoded by LE4CL-1; activated by Mg2+ (allosteric); evidence: PMID 8564301, 12232327. Note: 4-coumarate coenzyme A ligase (4CL) is the first enzyme involved in the conversion of 4-coumarate to 4-hydroxybenzoate, an important intermediate in the biosynthesis of quinones, general phenylpropanoid biosynthesis, and lignin biosynthesis. Two near full-length cDNAs (LE4CL-1, LE4CL-2), which encode 4-coumarate coenzyme A ligase (4CL), were cloned from a library of Lithospermum erythrorhizon. Genomic southern blot experiments suggested that there are probably three copies of LE4CL-1, whose transcription level was higher than that of LE4CL-2, in the Lithospermum erythrorhizon genome. The enzyme activity was demonstrated in cell free extracts, and was dependent on ATP, Mg2+, and coenzyme A.
   enzyme: 4-coumarate coenzyme A ligase [Arabidopsis thaliana], encoded by 4CL5 (AT3G21230)
   enzyme: 4-Coumarate:coenzyme A ligase [Sorghum bicolor], encoded by Sb04g005210.1; evidence: PMID 22313236. Note: 4-coumarate:CoA ligase (4CL) catalyzes the formation of 4-coumaroyl CoA, a precursor of monolignols. Phylogenetic analysis of the sorghum genome revealed 24 4CL(-like) proteins, five of which cluster with bona fide 4CLs from other species. Using a map-based cloning approach and analysis of two independent mutant alleles, the sorghum brown midrib2 (bmr2) locus was shown to encode 4CL. In vitro enzyme assays indicated that its preferred substrate is 4-coumarate. Missense mutations in the two bmr2 alleles result in loss of 4CL activity, probably as a result of improper folding as indicated by molecular modeling. Bmr2 is the most highly expressed 4CL in sorghum stems, leaves and roots, both at the seedling stage and in pre-flowering plants, but the products of several paralogs also display 4CL activity and compensate for some of the lost activity. The contribution of the paralogs varies between developmental stages and tissues. Gene expression assays indicated that Bmr2 is under auto-regulatory control, as reduced 4CL activity results in over-expression of the defective gene. Several 4CL paralogs are also up-regulated in response to the mutation.
   enzyme: 4-coumarate--CoA ligase [Oryza sativa], encoded by LOC_Os02g08100.1 (LOC_Os02g08100); evidence: PMID 21807887. Note: 4-Coumarate:coenzyme A ligase (4CL; EC 6.2.1.12) is a key enzyme in the phenylpropanoid metabolic pathways for monolignol and flavonoid biosynthesis. Its function is not completely understood in monocotyledons, which display a different monolignol composition and phenylpropanoid profile. In this study, five members of the 4CL gene family in the rice (Oryza sativa) genome were cloned and analyzed. Suppression of the expression of one of them, Os4CL3, resulted in significant lignin reduction, shorter plant growth, and other morphological changes. The 4CL-suppressed transgenics also displayed decreased panicle fertility, which may be attributed to abnormal anther development as a result of disrupted lignin synthesis. This study demonstrates that the rice 4CLs exhibit different in vitro catalytic properties from those in dicots and that 4CL-mediated metabolism in vivo may play important roles in regulating a broad range of biological events over the course of rice growth and development.
   enzyme: 4-coumarate--CoA ligase [Petroselinum crispum], encoded by 4CL2; evidence: PMID 921295, 3169018, 23644174. Note: There are two 4-coumarate:CoA ligase (4CL) isoenzymes in parsley (Petroselinum crispum, enoded by the 4CL1 and 4CL2 genes. The enzymes are specific for cinnamate and its ring-substituted derivatives. Similar activity has been observed with 4-coumarate and ferulate. The enzymes activity increases greatly upon irradiation of the cells. Near full-length cDNAs corresponding to the two genes have been sequenced and their primary structures were deduced. In order to purify the enzymes, RNA isolated from elicitor-treated cells was translated in vitro, and the products were immunoprecipitated with 4CL-specific antiserum and separated by two-dimensional polyacrylamide-gel electrophoresis. The two isoenzymes, which are nearly identical in their primary structures, are indistinguishable with regard to substrate specificity. The 4CL2 gene has been cloned and expressed in Escherichia coli for multiple projects aimed at the recombinant production of flavonoids [PMID 17468269, 23644174].
   enzyme: 4-coumarate:coenzyme A ligase [Pinus massoniana], encoded by 4CL1. Note: The coumarate:coenzyme A ligase 1 gene, isolated from Pinus massoniana Lamb (Pm4CL1), was functionally characterized using transgenic tobacco (Nicotiana tabacum L.) as a model plant. Results revealed that 4CL1 enzyme activity and lignin content in most antisense Pm4CL1 transgenic tobacco lines were decreased as compared to wild-type. In contrast, in the sense Pm4CL1 transgenic tobacco lines, average 4CL1 enzyme activity and lignin content were increased. These results support the participation of Pm4CL1 in lignin biosynthesis in P. massoniana.
   enzyme: 4-coumarate-CoA ligase [Arabidopsis thaliana], encoded by 4CL1 (AT1G51680), 4CL2 (AT3G21240), 4CL3 (AT1G65060); evidence: PMID 10417722. Note: 4-coumarate coenzyme A ligase is encoded by a gene family of three members, 4CL1, 4CL2 and 4CL3. The 4CL1, 4CL2 and 4CL3 proteins were expressed in E. coli where they were shown to have different substrate specificities. 4CL1 has higher substrate specificity for 4-coumarate and caffeate than ferulate. 4CL2 has higher specificity for caffeate than coumarate, and ferulate is not a substrate of 4CL2. 4CL3 has higher specificity for 4-coumarate than caffeate and ferulate. All three proteins are also able to convert cinnamate, albeit with low efficiency, and none would convert sinapate.
   enzyme: 4-coumarate coenzyme A ligase [Arabidopsis thaliana], encoded by 4CL1 (AT1G51680); evidence: PMID 10417722. Note: 4-coumarate coenzyme A ligase is encoded by a gene family of three members, 4CL1, 4CL2 and 4CL3. The 4CL1, 4CL2 and 4CL3 proteins were expressed in E. coli where they were shown to have different substrate specificities. 4CL1 has higher substrate specificity for 4-coumarate and caffeate than ferulate. 4CL2 has higher specificity for caffeate than coumarate, and ferulate is not a substrate of 4CL2. 4CL3 has higher specificity for 4-coumarate than caffeate and ferulate. All three proteins are also able to convert cinnamate, albeit with low efficiency, and none would convert sinapate.
   enzyme: 4-Coumarate:coenzyme A ligase [Panicum virgatum], encoded by Pavirv00037939m; evidence: PMID 21790609. Note: 4-Coumarate:coenzyme A ligase (4CL) is one of the key enzymes involved in the monolignol biosynthethic pathway. Two homologous 4CL genes, Pv4CL1 and Pv4CL2, were identified in switchgrass (Panicum virgatum) through phylogenetic analysis. Gene expression patterns and enzymatic activity assays suggested that Pv4CL1 is involved in monolignol biosynthesis. Stable transgenic plants were obtained with Pv4CL1 down-regulated. RNA interference of Pv4CL1 reduced extractable 4CL activity by 80%, leading to a reduction in lignin content with decreased guaiacyl unit composition. Altered lignification patterns in the stems of RNAi transgenic plants were observed with phloroglucinol-HCl staining. The transgenic plants also had uncompromised biomass yields. The results supports that Pv4CL1, but not Pv4CL2, is the key 4CL isozyme involved in lignin biosynthesis.
   enzyme: 4-coumarate coenzyme A ligase [Lithospermum erythrorhizon], gene not recorded
   enzyme: 4-coumarate:CoA ligase [Hypericum calycinum], encoded by CNL; activated by K+, Mg2+; located in peroxisome; evidence: PMID 22992510. Note: CNL has cinnamate:CoA ligase activity based on in vitro assays. Though CNL can act on a number of substrates, the level of activity is substantially reduced when compounds other than trans-cinnamate are used in the assay. For example, CoA ligase activity is drops by almost 80% when 4-coumarate is used as the substrate. Transcripts of CNL are up-regulated following treatment with a yeast elicitor and prior to production of the hyperxanthone E phytoalexin suggesting that this enzyme helps to shunt trans-cinnamate towards benzenoid compound biosynthesis, such as hyperxanthone E biosynthesis, and away from phenylpropanoid biosynthesis. The activity of this enzyme depends on Mg2+ and K+. Optimal concentrations for these cations are 2.5 and 100 mM, respectively.
   enzyme: 4-coumarate:CoA ligase [Petunia x hybrida], encoded by CNL; located in peroxisome; evidence: PMID 22649270, 22771854. Note: CNL (CiNnamate:CoA Ligase),also known as AAE (Acyl Activating Enzyme), is believed to perform the first committed step in a benzenoid biosynthetic route in Petunia x hybrida [PMID 22771854, 22649270]. Recombinant His-tagged CNL affinity-purified from E.coli showed activity with 4-coumarate, trans-caffeate, and trans-cinnamate in vitro. But, it had the highest affinity for and highest catalytic activity with trans-cinnamate suggesting that this is the preferred endogenous substrate for this enzyme. CNL/AAE did not show any activity with ferulic acid, benzoic acid, or short, medium, or long-chain fatty acids. Its cinnamate:CoA ligase activity was further supported through experiments performed using a chemically refolded recombinant preparation of CNL derived from a cDNA that gives rise to a shorter protein. Several additional types of evidence support the identity of CNL/AAE as a trans-cinnamate:CoA ligase. First, changes in AAE transcripts levels seem to match those observed for other enzymes participating in the floral volatile benzenoid/phenylpropanoid biosynthetic pathway and CNL/AAE transcripts are similarly expressed at a notably higher level in petal limb tissue. Second, RNAi-based analyses reveal that knocking down CNL/AAE transcript levels compromise the ability of the plants to produce benzenoid compounds downstream of benzoyl-CoA such as phenylethylbenzoate and benzylbenzoate. Finally, CNL/AAE localizes to the peroxisome consistent with the localization of another enzyme in this pathway [PMID 22649270, 22771854, 19659733].
2. L-quinate + (E)-4-coumaroyl-CoA => trans-5-O-(4-coumaroyl)-D-quinate + coenzyme A (EC 2.3.1.133; RXN-2601)
   enzyme: hydroxycinnamoyl-CoA quinate hydroxycinnamoyltransferase [Coffea canephora], encoded by HQT. Note: A cDNA clone was islated from tissues of C.caenophora. The cDNA was recombinantly expressed in E.coli and purified on GST tag column. The purified recombinant protein was capable of catalyzing the substrate coumaroyl-CoA to coumaroylquinate. This protein was desginated as HCT and found to be expressed in tissues and excessively in green fruits of coffee.
   enzyme: 4-coumaroyl-CoA:quinate O-(hydroxycinnamoyl)transferase [Arabidopsis thaliana], encoded by AT5G48930
   enzyme: hydroxycinnamoyl-CoA: shikimate/quinate hydroxycinnamoyltransferase [Nicotiana tabacum], encoded by HCT; evidence: PMID 12381722. Note: The enzyme catalyzing the formation of both p-coumaroyl/caffeoyl shikimate and quinate esters, i.e. hydroxycinnamoyl-Coenzyme A shikimate/quinate hydroxylcinnamoyl-transferase (HCT) was partially purified from stems of tobacco and recombinant expressed in E. coli. HCT also was able to catalyze the reverse reaction (thioesterase reaction), i.e. the formation of caffeoyl-CoA and p-coumaroyl-CoA from the corresponding hydroxycinnamoylesters indicating that the enzyme is involved both in upstream and downstream reactions relative from the 3'-hydroxylation of those esters.
3. trans-5-O-(4-coumaroyl)-D-quinate + dioxygen + a reduced [NADPH-hemoprotein reductase] => chlorogenate + H2O + an oxidized [NADPH-hemoprotein reductase] (EC 1.14.14.96; 1.14.13.36-RXN)
   enzyme: p-coumaroyl quinate/shikimate 3'-hydroxylase [Coffea canephora], encoded by C3H1. Note: A cDNA clone was isolated from tissues of C. caenophora. The cDNA was recombinantly expressed in E.coli and the protein was purified by GST tag chromatography. The purified recombinant protein was shown to to be a p-coumaroyl quinate/shikimate 3'-hydroxylase. The transcript was expressed in all tissues and a little more fluctuation was observed in small green grains of the coffee berry.
   enzyme: p-coumaroyl shikimate/quinate 3'-hydroxylase [Arabidopsis thaliana], encoded by REF8 (AT2G40890); located in endoplasmic reticulum; evidence: PMID 11967091, 11967092, 11429408. Note: The enzyme activity towards substrate 4-coumarate is low. However, it very actively converts the shikimate and quinate esters of 4-coumarate.
   enzyme: 5-O-(4-coumaroyl)-D-quinate/shikimate 3'-hydroxylase [Daucus carota], gene not recorded; evidence: PMID 2821918. Note: Cell suspension cultures catalyze the formation of trans-5-O-caffeoyl-D-quinate (chlorogenate) from trans-5-O-(4-coumaroyl)-D-quinate. trans-5-O-(4-Coumaroyl)shikimate is converted to about the same extent to trans-5-O-caffeoylshikimate. The reaction is strictly dependent on molecular oxygen and on NADPH as reducing cofactor. Competition experiments as well as induction and inhibition phenomena indicate that there is only one enzyme species which is responsibl for the hydroxylation of the 5-O-(4-coumaric) esters of both D-quinate and shikimate. The activity of this enzyme is greatly increased by in vivo irradiation of the cells with blue/uv light.
   enzyme: p-coumaroyl ester 3'-hydroxylase [Coffea canephora], encoded by CYP98A35; evidence: PMID 17333503. Note: A cDNA clone was isolated from different tissues of C. caenophora plant. The cDNA was recombinantly expressed in yeast and the overexpressed protein in the presence of p-coumaroylshikimate as substrate formed caffeoylshikimate with higher efficiency than the second gene; CYP98A36. It was also able to form caffeoylquinate when incubated with the substrate p-coumaroylquinate, unlike CYP98A36 which did not catalyze this reaction.
4. chlorogenate + coenzyme A <=> (E)-caffeoyl-CoA + L-quinate (EC 2.3.1; RXN-2622)
   enzyme: hydroxycinnamoyl-coenzyme A shikimate/quinate hydroxycinnamoyl transferase [Coffea canephora], encoded by HCT. Note: A cDNA clone was isolated from c.caenophora tissues and the cDNA was recombinantly expressed in E.coli and the protein was shown to be a functional enzyme that catalyzes caffeoyl-CoA and quinic acid or shikimic acid. coffee HCT sequence exhibits 86.9 and 78.3% identity with the tobacco and A. thaliana HCT sequences respectively and also demonstrates that the coffee HCT protein sequence has two conserved sequences, HXXXD and DFGWG, previously identified as key regions in plant acyltransferases
   enzyme: caffeoyl-CoA:quinate O-(hydroxycinnamoyl)transferase [Arabidopsis thaliana], encoded by AT5G48930
   enzyme: hydroxycinnamoyl-CoA: shikimate/quinate hydroxycinnamoyltransferase [Nicotiana tabacum], encoded by HCT; evidence: PMID 12381722. Note: The enzyme catalyzing the formation of both p-coumaroyl/caffeoyl shikimate and quinate esters, i.e. hydroxycinnamoyl-Coenzyme A shikimate/quinate hydroxylcinnamoyl-transferase (HCT) was partially purified from stems of tobacco and recombinant expressed in E. coli. HCT also was able to catalyze the reverse reaction (thioesterase reaction), i.e. the formation of caffeoyl-CoA and p-coumaroyl-CoA from the corresponding hydroxycinnamoylesters indicating that the enzyme is involved both in upstream and downstream reactions relative from the 3'-hydroxylation of those esters.
   enzyme: hydroxycinnamoyl CoA quinate transferase [Solanum lycopersicum], encoded by HQT; evidence: PMID 15107863. Note: A cDNA clone was isolated from Solanum lycopersicum tissues, and recombinantly expressed in E.coli. The expressed protein was a hydroxycinnamoyl-CoA quinate: hydroxycinnamoyl transferase (HQT) that catalyzed the formation of chlorogenic acid. HQT accepted both caffeoyl-CoA and p-coumaroyl CoA as thioester-activated substrates, with either quinate or shikimate, and synthesized caffeoyl quinate, p-coumaroyl quinate. The enzyme function was determined by transiently expressing it in Nicotiana benthamiana.
5. shikimate + (E)-4-coumaroyl-CoA => trans-5-O-(4-coumaroyl)shikimate + coenzyme A (EC 2.3.1.133; 2.3.1.133-RXN)
   enzyme: hydroxycinnamoyl-CoA shikimate/quinate hydroxycinnamoyl transferase [Coffea canephora], encoded by HCT. Note: A cDNA clone was isolated from c.caenophora tissues and the cDNA was recombinantly expressed in E.coli and the protein was shown to be a functional enzyme that catalyzes caffeoyl-CoA and quinic acid or shikimic acid. coffee HCT sequence exhibits 86.9 and 78.3% identity with the tobacco and A. thaliana HCT sequences respectively and also demonstrates that the coffee HCT protein sequence has two conserved sequences, HXXXD and DFGWG, previously identified as key regions in plant acyltransferases
   enzyme: shikimate O-hydroxycinnamoyl transferase [Trifolium pratense], encoded by HCT1b; evidence: PMID 19525325. Note: A cDNA clone was isolated from red clover and the cDNA encoded a protein that shared identity with hydroxycinnamoyl transferases. The cDNA was recombinantly expressed in E.coli and functionally characterized. The enzyme catalyzes the transfers caffeoyl or p-coumaroyl moieties from a coenzyme A-thiolester to shikimate but not malate
   enzyme: hydroxycinnamoyl-CoA: shikimate/quinate hydroxycinnamoyltransferase [Arabidopsis thaliana], encoded by AT5G48930
   enzyme: shikimate O-hydroxycinnamoyltransferase [Trifolium pratense], encoded by HCT1a; evidence: PMID 19525325. Note: A cDNA clone was isolated from red clover and the cDNA encoded a protein that shared identity with hydroxycinnamoyl transferases. The cDNA was recombinantly expressed in E.coli and functionally characterized. The enzyme catalyzes the transfers caffeoyl or p-coumaroyl moieties from a coenzyme A-thiolester to shikimate but not malate.
   enzyme: hydroxycinnamoyl-CoA: shikimate/quinate hydroxycinnamoyltransferase [Nicotiana tabacum], encoded by HCT; evidence: PMID 12381722. Note: The enzyme catalyzing the formation of both p-coumaroyl/caffeoyl shikimate and quinate esters, i.e. hydroxycinnamoyl-Coenzyme A shikimate/quinate hydroxylcinnamoyl-transferase (HCT) was partially purified from stems of tobacco and recombinant expressed in E. coli. HCT also was able to catalyze the reverse reaction (thioesterase reaction), i.e. the formation of caffeoyl-CoA and p-coumaroyl-CoA from the corresponding hydroxycinnamoylesters indicating that the enzyme is involved both in upstream and downstream reactions relative from the 3'-hydroxylation of those esters.
   follows step 1
6. trans-5-O-(4-coumaroyl)shikimate + a reduced [NADPH-hemoprotein reductase] + dioxygen => 5-O-caffeoylshikimate + an oxidized [NADPH-hemoprotein reductase] + H2O (EC 1.14.14.96; RXN-2581)
   enzyme: 5-O-(4-coumaroyl)-D-quinate/shikimate 3'-hydroxylase [Daucus carota], gene not recorded; evidence: PMID 2821918. Note: Cell suspension cultures catalyze the formation of trans-5-O-caffeoyl-D-quinate (chlorogenate) from trans-5-O-(4-coumaroyl)-D-quinate. trans-5-O-(4-Coumaroyl)shikimate is converted to about the same extent to trans-5-O-caffeoylshikimate. The reaction is strictly dependent on molecular oxygen and on NADPH as reducing cofactor. Competition experiments as well as induction and inhibition phenomena indicate that there is only one enzyme species which is responsibl for the hydroxylation of the 5-O-(4-coumaric) esters of both D-quinate and shikimate. The activity of this enzyme is greatly increased by in vivo irradiation of the cells with blue/uv light.
   enzyme: p-coumaroyl-CoA 3'-hydroxylase, encoded by POPTR_0006s03180.1; evidence: PMID 18316744, 22160716. Note: Please note that this protein was characterized from the hybrid Populus alba x Populus grandidentata (Taxonomy ID: 228933). p-Coumaroyl-CoA 3-hydroxylase (C3H) is a cytochrome P450-dependent monooxygenase that catalyzes the 3'-hydroxylation of p-coumaroyl shikimate and p-coumaroyl quinate. RNA interference mediated suppression of C3H expression leaded to a significant decrease in total lignin content and shift in lignin monomer composition, favoring the generation of p-hydroxyphenyl units at the expense of guaiacyl units while the proportion of syringyl moieties remained constant. Suppression of C3H also resulted in the accumulation of substantial pools of 1-O-p-coumaroyl-beta-d-glucoside and other phenylpropanoid glycosides, and p-coumaroyl shikimate. These results support the involvement of C3H in the lignin biosynthetic pathway, in particular of C3H3. In addition, Chen et al. showed that C3H3 forms membrane protein complexes with C4H1 and C4H2, and that these proteins were related to the convertion of p-coumaric acid to caffeic acid and p-coumaroyl shikimic acid to caffeoyl shikimic acid. Cinnamic acid 4-hydroxylation was also mediated by the same protein complexes. These results indicated that these membrane protein complexes are involved in monolignol biosynthesis.
   enzyme: p-coumaroyl shikimate/quinate 3'-hydroxylase [Arabidopsis thaliana], encoded by REF8 (AT2G40890); located in endoplasmic reticulum; evidence: PMID 11967091, 11967092, 11429408. Note: The enzyme activity towards substrate 4-coumarate is low. However, it very actively converts the shikimate and quinate esters of 4-coumarate.
   enzyme: p-coumaroyl ester 3'-hydroxylase [Coffea canephora], encoded by CYP98A36; evidence: PMID 17333503. Note: A cDNA clone was isolated from different tissues of C. caenophora plant. The cDNA was recombinantly expressed in yeast and the overexpressed protein in the presence of p-coumaroylshikimate as substrate formed caffeoylshikimate with lower efficiency than the gene; CYP98A35. It was also not able to form caffeoylquinate when incubated with the substrate p-coumaroylquinate, unlike CYP98A35 which did catalyze this reaction.
   enzyme: p-coumaroyl ester3'-hydroxylase [Coffea canephora], encoded by CYP98A35; evidence: PMID 17333503. Note: A cDNA clone was isolated from different tissues of C. caenophora plant. The cDNA was recombinantly expressed in yeast and the overexpressed protein in the presence of p-coumaroylshikimate as substrate formed caffeoylshikimate with higher efficiency than the second gene; CYP98A36. It was also able to form caffeoylquinate when incubated with the substrate p-coumaroylquinate, unlike CYP98A36 which did not catalyze this reaction.
7. 5-O-caffeoylshikimate + coenzyme A => (E)-caffeoyl-CoA + shikimate (EC 2.3.1.133; RXN-2621)
   enzyme: hydroxycinnamoyl-coenzyme A shikimate/quinate hydroxycinnamoyl transferase [Coffea canephora], encoded by HCT. Note: A cDNA clone was isolated from c.caenophora tissues and the cDNA was recombinantly expressed in E.coli and the protein was shown to be a functional enzyme that catalyzes caffeoyl-CoA and quinic acid or shikimic acid. coffee HCT sequence exhibits 86.9 and 78.3% identity with the tobacco and A. thaliana HCT sequences respectively and also demonstrates that the coffee HCT protein sequence has two conserved sequences, HXXXD and DFGWG, previously identified as key regions in plant acyltransferases
   enzyme: hydroxycinnamoyl-CoA: shikimate/quinate hydroxycinnamoyltransferase [Arabidopsis thaliana], encoded by AT5G48930
   enzyme: hydroxycinnamoyl-CoA: shikimate/quinate hydroxycinnamoyltransferase [Nicotiana tabacum], encoded by HCT; evidence: PMID 12381722. Note: The enzyme catalyzing the formation of both p-coumaroyl/caffeoyl shikimate and quinate esters, i.e. hydroxycinnamoyl-Coenzyme A shikimate/quinate hydroxylcinnamoyl-transferase (HCT) was partially purified from stems of tobacco and recombinant expressed in E. coli. HCT also was able to catalyze the reverse reaction (thioesterase reaction), i.e. the formation of caffeoyl-CoA and p-coumaroyl-CoA from the corresponding hydroxycinnamoylesters indicating that the enzyme is involved both in upstream and downstream reactions relative from the 3'-hydroxylation of those esters.
   enzyme: hydroxycinnamoyl-CoA:shikimate hydroxycinnamoyltransferase [Pinus radiata], encoded by EF121452; evidence: PMID 17609384. Note: A hydroxycinnamoyl-CoA:shikimate hydroxycinnamoyltransferase (HCT) gene from Pinus radiate, a coniferous gymnosperm that does not produce syringyl lignin, was identified. This gene was up-regulated during tracheary element (TE) formation in P. radiata cell cultures and showed 72.6% identity to the amino acid sequence of the Nicotiana tabacum HCT isolated earlier. RNAi-mediated silencing of the putative HCT gene had a strong impact on lignin content, monolignol composition, and interunit linkage distribution. AcBr assays revealed an up to 42% reduction in lignin content in TEs. Pyrolysis-GC/MS, thioacidolysis, and NMR detected substantial changes in lignin composition. Most notable was the rise of p-hydroxyphenyl units released by thioacidolysis, which increased from trace amounts in WT controls to up to 31% in transgenics. Two-dimensional 13C-1H correlative NMR confirmed the increase in p-hydroxyphenyl units in the transgenics and revealed structural differences, including an increase in resinols, a reduction in dibenzodioxocins, and the presence of glycerol end groups. The observed modifications in silenced transgenics validate the targeted gene as being associated with lignin biosynthesis in P. radiata and thus likely to encode HCT. This enzyme therefore represents the metabolic entry point leading to the biosynthesis of methoxylated phenylpropanoids in angiosperm species and coniferous gymnosperms such as P. radiata.
